D-form-FeS-Cluster-Scaffold-Proteins (cpd36835) in ModelSEED biochemistry

Synonyms: a [disordered-form [Fe-S] cluster scaffold protein]

MetaCyc D-form-FeS-Cluster-Scaffold-Proteins

Formed in:
- ATP + Chap-ADP-apo-SP-Complex <=> ADP + D-form-FeS-Cluster-Scaffold-Proteins (rxn43237, EC 3.6.4.-)
Consumed in:
- Persulfurated-L-cysteine-desulfurases + D-form-FeS-Cluster-Scaffold-Proteins <=> S-CD-Apo-SP-Complex (rxn47132)